# Triuret
KEGG compound C23132
Also called: Carbonyldiurea

[Properties]
  Formula: C3H6N4O3
  Exact mass: 146.0440
  Mol weight: 146.11

[Pathways]
  Atrazine degradation (map00791)
  Metabolic pathways (map01100)
  Microbial metabolism in diverse environments (map01120)

[Cross-references]
  CAS: 556-99-0
  PubChem: 522705648
